(E)-4-(2-isocyanovinyl)phenol (cpd33062) in ModelSEED biochemistry

formula C9H7NO, charge 0, mass 145.16; SMILES [C-]#[N+]/C=C/c1ccc(O)cc1; InChIKey DPQRSJXKWWAJGK-VOTSOKGWSA-N

Synonyms: 4-[(E)-2-isocyanoethenyl]phenol

MetaCyc CPD-20768; ChEBI 140650

Formed in:
- O2 + 2-Oxoglutarate + H+ + (2S)-3-(4-hydroxyphenyl)-2-isocyanopropanoate => H2O + 2 CO2 + Succinate + (E)-4-(2-isocyanovinyl)phenol (rxn47445, EC 1.14.20.10)
Consumed in:
- (E)-4-(2-isocyanovinyl)phenol + UDP-4-acetamido-4,6-dideoxy-alpha-L-galactose <=> UDP + H+ + N-[(2S,3S,4R,5S,6R)-4,5-dihydroxy-6-{4-[(E)-2-isocyanoethenyl]phenoxy}-2-methyloxan-3-yl]acetamide (rxn41632)